Buf triggered ROS-mediated ER stress to elicit ICD by PERK/eIF2A/ATF-4/CHOP signaling pathway, and reduced PD-L1 expression of HCC
Simultaneous induction of immunogenic cell death and PD-L1 downregulation by bufalin-based nanovaccines for potentiate HCC immunotherapy. Zhe Li, et al. Mater Today Bio. 2025 Dec;35(NA). PMC12859641, S1

Buf triggered ROS-mediated ER stress to elicit ICD by PERK/eIF2α/ATF-4/CHOP signaling pathway, and reduced PD-L1 expression of HCC. Buf-ZIF-lipo-SP94 increased drug accumulation in tumor with less adverse cardiac reactions, enhanced the activity of ICD, ameliorated immune escape and created favorable conditions for T cell related anti-tumor immune response, which could be used in conjunction with anti PD-L1

Possible Homo sapiens genes, matched automatically to the figure's text: CALR, HMGB1, DDIT3, GNPTAB, ATP8A2, EIF2AK3, CD274, ADAM11, CCL22
